# Glutathione S-transferase A4 (gene GSTA4, UniProt O15217, HMDBP00827, locus 6p12.1); also called GST class-alpha member 4, Glutathione S-transferase A4-4

Organism: Homo sapiens
Type: enzyme
EC: 2.5.1.18
Location: Cytoplasm
General function: Involved in glutathione transferase activity
Specific function: Conjugation of reduced glutathione to a wide number of exogenous and endogenous hydrophobic electrophiles. This isozyme has a high catalytic efficiency with 4-hydroxyalkenals such as 4-hydroxynonenal (4-HNE).
Domains: GST_C (PF00043), GST_N (PF02798)

## Reactions
RX+Glutathione = HX+R-S-glutathione (experimental data)
RX+Glutathione = Halide + R-S-Glutathione (experimental data; R03522)
Naphthalene epoxide + Glutathione = (1R)-Hydroxy-(2R)-glutathionyl-1,2-dihydronaphthalene (experimental data; R07002)
(1S,2R)-Naphthalene 1,2-oxide + Glutathione = (1R)-Glutathionyl-(2R)-hydroxy-1,2-dihydronaphthalene (experimental data; R07003)
(1S,2R)-Naphthalene 1,2-oxide + Glutathione = (1S)-Hydroxy-(2S)-glutathionyl-1,2-dihydronaphthalene (experimental data; R07004)
1-Nitronaphthalene-7,8-oxide + Glutathione = 1-Nitro-7-hydroxy-8-glutathionyl-7,8-dihydronaphthalene (experimental data; R07023)
1-Nitronaphthalene-7,8-oxide + Glutathione = 1-Nitro-7-glutathionyl-8-hydroxy-7,8-dihydronaphthalene (experimental data; R07024)
1-Nitronaphthalene-5,6-oxide + Glutathione = 1-Nitro-5-hydroxy-6-glutathionyl-5,6-dihydronaphthalene (experimental data; R07025)
1-Nitronaphthalene-5,6-oxide + Glutathione = 1-Nitro-5-glutathionyl-6-hydroxy-5,6-dihydronaphthalene (experimental data; R07026)
Bromobenzene-3,4-oxide + Glutathione = 3,4-Dihydro-3-hydroxy-4-S-glutathionyl bromobenzene (experimental data; R07069)
Bromobenzene-2,3-oxide + Glutathione = 2,3-Dihydro-2-S-glutathionyl-3-hydroxy bromobenzene (experimental data; R07070)
Benzo[a]pyrene-4,5-oxide + Glutathione = 4,5-Dihydro-4-hydroxy-5-S-glutathionyl-benzo[a]pyrene (experimental data; R07083)
reaction R07084 (experimental data)
2,2-Dichloroacetaldehyde + Glutathione = S-(2,2-Dichloro-1-hydroxy)ethyl glutathione (experimental data; R07091)
reaction R07092 (experimental data)
reaction R07093 (experimental data)
2-(S-Glutathionyl)acetyl chloride + Glutathione = 2-(S-Glutathionyl)acetyl glutathione + Hydrochloric acid (experimental data; R07094)
reaction R07100 (experimental data)
reaction R07113 (experimental data)
reaction R07116 (experimental data)
reaction R08280 (experimental data)
2,3-Epoxyaflatoxin B1 + Glutathione = Aflatoxin B1exo-8,9-epoxide-GSH (experimental data; R09409)

## Associated metabolites
Glutathione (PMID 17553661); 4-Hydroxynonenal (PMID 15288119); Sulfate; Water; Hydrochloric acid; Naphthalene epoxide; (1R)-Hydroxy-(2R)-glutathionyl-1,2-dihydronaphthalene; (1S,2R)-Naphthalene 1,2-oxide; (1R)-Glutathionyl-(2R)-hydroxy-1,2-dihydronaphthalene; (1S)-Hydroxy-(2S)-glutathionyl-1,2-dihydronaphthalene; 1-Nitronaphthalene-7,8-oxide; 1-Nitro-7-hydroxy-8-glutathionyl-7,8-dihydronaphthalene; 1-Nitro-7-glutathionyl-8-hydroxy-7,8-dihydronaphthalene; 1-Nitronaphthalene-5,6-oxide; 1-Nitro-5-hydroxy-6-glutathionyl-5,6-dihydronaphthalene; 1-Nitro-5-glutathionyl-6-hydroxy-5,6-dihydronaphthalene; Bromobenzene-3,4-oxide; 3,4-Dihydro-3-hydroxy-4-S-glutathionyl bromobenzene; Bromobenzene-2,3-oxide; 2,3-Dihydro-2-S-glutathionyl-3-hydroxy bromobenzene; Benzo[a]pyrene-4,5-oxide; 4,5-Dihydro-4-hydroxy-5-S-glutathionyl-benzo[a]pyrene; Benzo[a]pyrene-7,8-diol; 7,8-Dihydro-7-hydroxy-8-S-glutathionyl-benzo[a]pyrene; 2,2-Dichloroacetaldehyde; S-(2,2-Dichloro-1-hydroxy)ethyl glutathione; 1,1-Dichloroethylene epoxide; 2-(S-Glutathionyl)acetyl chloride; Chloroacetyl chloride; S-(2-Chloroacetyl)glutathione; 2-(S-Glutathionyl)acetyl glutathione; Trichloroethylene; S-(1,2-Dichlorovinyl)glutathione; 1,2-Dibromoethane; Hydrogen Ion; Glutathione episulfonium ion; Bromide; 2-Bromoacetaldehyde; S-(Formylmethyl)glutathione; Aldophosphamide; 4-Glutathionyl cyclophosphamide; 2,3-Epoxyaflatoxin B1; Aflatoxin B1exo-8,9-epoxide-GSH

## Pathways
Chemical carcinogenesis - DNA adducts (map05204); Drug metabolism - cytochrome P450 (map00982); Glutathione metabolism (map00480); Metabolism of xenobiotics by cytochrome P450 (map00980)

## Gene Ontology
Biological process: glutathione metabolic process; xenobiotic metabolic process
Cellular component: cytosol
Function: catalytic activity; transferase activity; transferase activity, transferring alkyl or aryl (other than methyl) groups; glutathione transferase activity
Molecular function: glutathione transferase activity
Process: metabolic process

## References
PMID 14574404, PMID 14702039, PMID 15489334, PMID 9480897, PMID 9461507, PMID 9587421, PMID 9820822, PMID 10329152